MNXR205136: reaction in the MetaNetX namespace

Reaction: Phosphatidate-Ld-Pc-Pool (MNXM1563662) + choline (MNXM90) = Phosphatidylcholine (MNXM1564056) + H(+) (MNXM1) + H2O (WATER)
Mass and charge balanced.

The same reaction in each source database:
- VMH HMR_0629: Water + Phosphatidylcholine => h + Choline + Phosphatidate-Ld-Pc-Pool
